Source: MetaCyc pathway diagram

Processes:
1. (2E,6E)-farnesyl diphosphate => diphosphate + α-humulene
   catalysed by: (E)-beta-caryophyllene/beta-elemene synthase; caryophyllene synthase / α-humulene synthase; δ-selinene synthase; (-)-β-caryophyllene synthase; alpha-humulene synthase
2. H+ + NADPH + α-humulene + O2 => 10-hydroxy-α-humulene + H2O + NADP+
   catalysed by: α-humulene 10-hydroxylase
3. NAD+ + 10-hydroxy-α-humulene => NADH + zerumbone + H+
   catalysed by: zerumbone synthase

Pathway name: zerumbone biosynthesis

Identifier: PWY-6265
